EC 1.14.14.111, 9beta-pimara-7,15-diene oxidase (SABIO-RK enzyme)
Class: Oxidoreductases > Acting on paired donors with incorporation of molecular oxygen > With reduced flavin or flavoprotein as one donor, and incorporation of one atom of oxygen

Reactions measured:
- 3 NADPH + 3 O2 + 9beta-Pimara-7,15-diene <-> 4 H2O + 3 NADP+ + 9beta-Pimara-7,15-dien-19-oate
- 3 NADPH + 3 O2 + syn-Stemod-13(17)-ene <-> 4 H2O + 3 NADP+ + syn-Stemoden-19-oate